Curated chemical-gene interactions, Comparative Toxicogenomics Database
Organism: Homo sapiens

The compound results in decreased activity of protein:
- CYP1A2 (PMID 15916432)
- CYP2C19 (PMID 8819299)
- CYP2C9 (PMID 12464242)

The compound results in decreased expression of mRNA:
- CYP2C9 (PMID 24519941)

Interactions in context:
- [Butyric Acid co-treated with the compound] inhibits the reaction [Oxalic Acid results in increased expression of BAX mRNA] (PMID 37414240)
- the compound inhibits the reaction [Oxalic Acid results in increased expression of BAX mRNA] (PMID 37414240)
- [Butyric Acid co-treated with the compound] inhibits the reaction [Oxalic Acid results in decreased expression of BCL2 mRNA] (PMID 37414240)
- the compound inhibits the reaction [Oxalic Acid results in decreased expression of BCL2 mRNA] (PMID 37414240)
- [Butyric Acid co-treated with the compound] inhibits the reaction [Oxalic Acid results in increased expression of CASP3 mRNA] (PMID 37414240)
- the compound inhibits the reaction [Oxalic Acid results in increased expression of CASP3 mRNA] (PMID 37414240)
- [Butyric Acid co-treated with the compound] inhibits the reaction [Oxalic Acid results in increased expression of CCL2 mRNA] (PMID 37414240)
- the compound inhibits the reaction [Oxalic Acid results in increased expression of CCL2 mRNA] (PMID 37414240)
- [Butyric Acid co-treated with the compound] inhibits the reaction [Oxalic Acid results in increased expression of CD44 mRNA] (PMID 37414240)
- the compound inhibits the reaction [Oxalic Acid results in increased expression of CD44 mRNA] (PMID 37414240)
- the compound inhibits the reaction [CYP2C19 protein results in increased metabolism of triflumuron] (PMID 31082524)
- [Butyric Acid co-treated with the compound] inhibits the reaction [Oxalic Acid results in increased expression of CYP2C9 mRNA] (PMID 37414240)
- CYP2C9 protein results in increased metabolism of the compound (PMID 17702393, 19309152)
- the compound inhibits the reaction [CYP2C9 protein affects the metabolism of Diclofenac] (PMID 16081671)
- the compound inhibits the reaction [[CYP2C9 protein co-treated with GSTP1 protein co-treated with Glutathione] results in increased abundance of 4'-hydroxydiclofenac] (PMID 24246759)
- the compound inhibits the reaction [CYP2C9 protein results in increased chemical synthesis of 11,12-epoxy-5,8,14-eicosatrienoic acid] (PMID 12675279)
- the compound inhibits the reaction [CYP2C9 protein results in increased chemical synthesis of 14,15-epoxy-5,8,11-eicosatrienoic acid] (PMID 12675279)
- the compound inhibits the reaction [CYP2C9 protein results in increased chemical synthesis of 4'-hydroxytolbutamide] (PMID 21915887)
- the compound inhibits the reaction [CYP2C9 protein results in increased chemical synthesis of 8,9-epoxyeicosatrienoic acid] (PMID 12675279)
- the compound inhibits the reaction [CYP2C9 protein results in increased hydrolysis of Tolbutamide] (PMID 11377097)
- the compound inhibits the reaction [CYP2C9 protein results in increased metabolism of 4,5-dihydropyrazole-1,5-dicarboxylic acid 1-((4-chlorophenyl)-amide) 5-(2-oxo-2H-(1,3')bipyridinyl-6'-yl)-amide] (PMID 19697924)
- the compound inhibits the reaction [CYP2C9 protein results in increased metabolism of Arachidonic Acid] (PMID 12675279)
- the compound inhibits the reaction [CYP2C9 protein results in increased metabolism of auriculasin] (PMID 31515991)
- the compound inhibits the reaction [[CYP2C9 protein results in increased metabolism of dibenzylfluorescein] which results in increased chemical synthesis of Fluorescein] (PMID 23850985)
- the compound inhibits the reaction [CYP2C9 protein results in increased metabolism of Diclofenac] (PMID 12569440, 28119166)
- the compound inhibits the reaction [CYP2C9 protein results in increased metabolism of Tolbutamide] (PMID 21915887, 23850985)
- the compound inhibits the reaction [CYP2C9 protein results in increased oxidation of 2-oxo-clopidogrel] (PMID 19812348)
- the compound inhibits the reaction [CYP2C9 protein results in increased susceptibility to Cyclophosphamide] (PMID 10991840)
- the compound inhibits the reaction [methysticin results in decreased activity of CYP2C9 protein] (PMID 35583123)
- the compound inhibits the reaction [Oxalic Acid results in increased expression of CYP2C9 mRNA] (PMID 37414240)
- [the compound results in decreased activity of CYP2C9 protein] which results in decreased metabolism of Diclofenac (PMID 22447115, 26599973)
- the compound inhibits the reaction [CYP3A4 protein results in increased hydroxylation of Testosterone] (PMID 31102695)
- the compound inhibits the reaction [CYP3A5 protein results in increased hydroxylation of Testosterone] (PMID 31102695)
- the compound affects the reaction [nimesulide affects the localization of NFE2L2 protein] (PMID 20405857)
- [Butyric Acid co-treated with the compound] inhibits the reaction [Oxalic Acid results in increased expression of SPP1 mRNA] (PMID 37414240)
- the compound inhibits the reaction [Oxalic Acid results in increased expression of SPP1 mRNA] (PMID 37414240)

Effects on cell and tissue processes:
- [Butyric Acid co-treated with the compound] inhibits the reaction [Oxalic Acid results in increased apoptotic process], in Kidney, Cell Line (PMID 37414240)
- the compound inhibits the reaction [Oxalic Acid results in increased apoptotic process], in Kidney, Cell Line (PMID 37414240)
- the compound inhibits the reaction [CYP2C9 protein promotes the reaction [[9-cis-retinal results in increased cellular response to high light intensity] which results in increased cell death]], in Photoreceptor Cells, Cell Line (PMID 24519941)
- the compound inhibits the reaction [Resveratrol results in increased cell death], in Human Umbilical Vein Endothelial Cells, Cells, Cultured (PMID 25656643)
- [the compound co-treated with Butyric Acid] inhibits the reaction [Oxalic Acid results in decreased cellular metabolic process], in Kidney, Cell Line (PMID 37414240)
- the compound inhibits the reaction [Oxalic Acid results in decreased cellular metabolic process], in Kidney, Cell Line (PMID 37414240)
- [Butyric Acid co-treated with the compound] inhibits the reaction [[Oxalic Acid results in increased detection of oxidative stress] which results in increased abundance of Malondialdehyde], in Kidney, Cell Line (PMID 37414240)
- the compound inhibits the reaction [[Oxalic Acid results in increased detection of oxidative stress] which results in increased abundance of Malondialdehyde], in Kidney, Cell Line (PMID 37414240)
- the compound inhibits the reaction [Resveratrol results in increased detection of oxidative stress], in Human Umbilical Vein Endothelial Cells, Cells, Cultured (PMID 25656643)
- [Butyric Acid co-treated with the compound] inhibits the reaction [Oxalic Acid results in decreased glutathione peroxidase activity], in Kidney, Cell Line (PMID 37414240)
- the compound inhibits the reaction [Oxalic Acid results in decreased glutathione peroxidase activity], in Kidney, Cell Line (PMID 37414240)
- the compound inhibits the reaction [Resveratrol affects regulation of mitochondrial membrane potential], in Human Umbilical Vein Endothelial Cells, Cells, Cultured (PMID 25656643)
- [Butyric Acid co-treated with the compound] inhibits the reaction [Oxalic Acid results in decreased superoxide dismutase activity], in Kidney, Cell Line (PMID 37414240)
- the compound inhibits the reaction [Oxalic Acid results in decreased superoxide dismutase activity], in Kidney, Cell Line (PMID 37414240)
- the compound results in decreased xenobiotic metabolic process, in Microsomes, Liver (PMID 10874126)
- [the compound results in decreased xenobiotic metabolic process] which results in decreased chemical synthesis of 4-hydroxyretinoic acid, in Microsomes, Liver (PMID 10874126)
- [the compound results in decreased xenobiotic metabolic process] which results in decreased chemical synthesis of 4-oxoretinoic acid, in Microsomes, Liver (PMID 10874126)
- [the compound results in decreased xenobiotic metabolic process] which results in decreased hydroxylation of Tretinoin, in Microsomes, Liver (PMID 10874126)

Compound: Sulfaphenazole (MeSH D013426)
